Reaction: O2 + myo-Inositol <-> H2O + D-Glucuronate (SABIO-RK)

Homo sapiens: inositol oxygenase (EC 1.13.99.1).
  - myo-Inositol + O2 => H2O + D-Glucuronate; rate law Michaelis-Menten; recombinant; Vmax 1e-05 mol s^-1 g^-1, Km(myo-Inositol) 0.0035 M, concentration(myo-Inositol) 0.0005 to 0.05 M
Homo sapiens: inositol oxygenase (EC 1.13.99.1), MIOX (Q9UGB7). Source: Molecular cloning, expression, and characterization of myo-inositol oxygenase from mouse, rat, and human kidney (PMID 15504367).
  - O2 + myo-Inositol => H2O + D-Glucuronate; tissue kidney; rate law Michaelis-Menten; recombinant; Km(myo-Inositol) 0.0058 M, concentration(myo-Inositol) 0.0005 to 0.05 M, Vmax 2e-05 mol s^-1 g^-1
Mus musculus: inositol oxygenase (EC 1.13.99.1), Miox (Q9QXN5). Source: Molecular cloning, expression, and characterization of myo-inositol oxygenase from mouse, rat, and human kidney (PMID 15504367).
  - myo-Inositol + O2 => D-Glucuronate + H2O; tissue kidney; rate law Michaelis-Menten; recombinant; Km(myo-Inositol) 0.0033 M, concentration(myo-Inositol) 0.0005 to 0.05 M, Vmax 3.5e-05 mol s^-1 g^-1
  - myo-Inositol + O2 => H2O + D-Glucuronate; tissue kidney; rate law Michaelis-Menten; recombinant; Vmax 0.0001467 mol s^-1 g^-1, concentration(myo-Inositol) 0.0005 to 0.05 M, Km(myo-Inositol) 0.0247 M
  - myo-Inositol + O2 => H2O + D-Glucuronate; tissue kidney; rate law Michaelis-Menten; recombinant; Vmax 1.667e-05 mol s^-1 g^-1, Km(myo-Inositol) 0.0088 M, concentration(myo-Inositol) 0.0005 to 0.05 M
Rattus norvegicus: inositol oxygenase (EC 1.13.99.1), Miox (Q9QXN4). Source: Molecular cloning, expression, and characterization of myo-inositol oxygenase from mouse, rat, and human kidney (PMID 15504367).
  - O2 + myo-Inositol => H2O + D-Glucuronate; tissue kidney; rate law Michaelis-Menten; recombinant; concentration(myo-Inositol) 0.0005 to 0.05 M, Vmax 3.167e-05 mol s^-1 g^-1, Km(myo-Inositol) 0.0146 M
Sus scrofa: inositol oxygenase (EC 1.13.99.1), MIOX (Q8WN98). Source: myo-Inositol oxygenase: molecular cloning and expression of a unique enzyme that oxidizes myo-inositol and D-chiro-inositol (PMID 11716759).
  - O2 + myo-Inositol => D-Glucuronate + H2O; tissue kidney; rate law Michaelis-Menten; recombinant; Km(myo-Inositol) 0.0059 M, kcat 0.1833 s^-1, concentration(myo-Inositol) 0.0005 to 0.05 M